# rrsE-gltV-rrlE-rrfE

Organism: Escherichia coli K-12 MG1655
Source: RegulonDB 14.5
Location: 4208147-4213159, forward strand
Promoter sequences: the transcription start is the capital letter

Genes in order:
1. rrsE (b4007): 16S ribosomal RNA
2. gltV (b4008): tRNA-Glu(UUC)
3. rrlE (b4009): 23S ribosomal RNA
4. rrfE (b4010): 5S ribosomal RNA

Transcription units:
- rrsE, gltV, rrlE, rrfE, from promoter rrsEp1 (sigma70), start -284 from rrsE, sequence agtcatttttctgcaatttttctattgcggcctgcggagaactccctataatgcgcctccAtcgacacggcggatgtgaat; activated by Fis; repressed by ppGpp, DksA, DksA-ppGpp, NhaR-Na+; ends at a mapped terminator. Weak evidence, PMID 12504278, 14526030, 15568992, 15686546, 15590778, 2434021, 8531889, 7517053, 35552441.
- rrsE, gltV, rrlE, rrfE, from promoter rrsEp2 (sigma70), start -176 from rrsE, sequence gaagagaaaaatcctgaaattcagggttgactctgaaagaggaaagcgtaatatacgccaCctcgcgacagtgcgctaaag; repressed by NhaR-Na+; ends at a mapped terminator. Unrated evidence, PMID 15590778, 2434021, 15686546, 15568992, 12504278, 8531889, 7517053, 35552441, 14526030.
- rrlE, rrfE, from promoter rrlEp; ends at a mapped terminator. Weak evidence.
- rrsE, gltV, rrlE, rrfE, from promoter rrsEp3 (sigma32), start -284 from rrsE, sequence agtcatttttctgcaatttttctattgcggcctgcggagaactccctataatgcgcctccAtcgacacggcggatgtgaat; activated by Fis; repressed by DksA-ppGpp, DksA, ppGpp, Lrp-L-leucine; ends at a mapped terminator. Weak evidence, PMID 12504278, 14526030, 15568992, 15686546, 15590778, 2434021, 8531889, 7517053, 35552441.
